3-phenylpropanoate degradation in Escherichia coli (strain SE11)

Class: Aromatic compound metabolism

Member: 3-phenylpropionate-dihydrodiol/cinnamic acid-dihydrodiol dehydrogenase, gene hcaB (ECSE_2828), UniProt B6I5B4, EC 1.3.1.87
  3-(cis-5,6-dihydroxycyclohexa-1,3-dien-1-yl)propanoate + NAD(+) = 3-(2,3-dihydroxyphenyl)propanoate + NADH + H(+) [RHEA:25062]
  (2E)-3-(cis-5,6-dihydroxycyclohexa-1,3-dien-1-yl)prop-2-enoate + NAD(+) = (2E)-3-(2,3-dihydroxyphenyl)prop-2-enoate + NADH + H(+) [RHEA:25066]
  Function: Converts 3-phenylpropionate-dihydrodiol (PP-dihydrodiol) and cinnamic acid-dihydrodiol (CI-dihydrodiol) into 3-(2,3-dihydroxylphenyl)propanoic acid (DHPP) and 2,3-dihydroxicinnamic acid (DHCI), respectively.
  Evidence for the pathway: by sequence model
Member: 3-phenylpropionate/cinnamic acid dioxygenase ferredoxin--NAD(+) reductase component, gene hcaD (ECSE_2829), UniProt B6I5B5, EC 1.18.1.3
  2 reduced [2Fe-2S]-[ferredoxin] + NAD(+) + H(+) = 2 oxidized [2Fe-2S]-[ferredoxin] + NADH [RHEA:16521]
  Cofactors: FAD
  Evidence for the pathway: by sequence model
Member: 3-phenylpropionate/cinnamic acid dioxygenase subunit beta, gene hcaF (ECSE_2826), UniProt B6I5B2, EC 1.14.12.19
  3-phenylpropanoate + NADH + O2 + H(+) = 3-(cis-5,6-dihydroxycyclohexa-1,3-dien-1-yl)propanoate + NAD(+) [RHEA:20357]
  (E)-cinnamate + NADH + O2 + H(+) = (2E)-3-(cis-5,6-dihydroxycyclohexa-1,3-dien-1-yl)prop-2-enoate + NAD(+) [RHEA:25058]
  Evidence for the pathway: by sequence model
Member: 3-(3-hydroxy-phenyl)propionate/3-hydroxycinnamic acid hydroxylase, gene mhpA (ECSE_0372), UniProt B6HZX3, EC 1.14.13.127
  3-(3-hydroxyphenyl)propanoate + NADH + O2 + H(+) = 3-(2,3-dihydroxyphenyl)propanoate + NAD(+) + H2O [RHEA:24785]
  (2E)-3-(3-hydroxyphenyl)prop-2-enoate + NADH + O2 + H(+) = (2E)-3-(2,3-dihydroxyphenyl)prop-2-enoate + NAD(+) + H2O [RHEA:27846]
  Cofactors: FAD
  Function: Catalyzes the insertion of one atom of molecular oxygen into position 2 of the phenyl ring of 3-(3-hydroxyphenyl)propionate (3-HPP) and hydroxycinnamic acid (3HCI).
  Evidence for the pathway: by sequence model
Member: 2,3-dihydroxyphenylpropionate/2,3-dihydroxicinnamic acid 1,2-dioxygenase, gene mhpB (ECSE_0373), UniProt B6HZX4, EC 1.13.11.16
  3-(2,3-dihydroxyphenyl)propanoate + O2 = (2Z,4E)-2-hydroxy-6-oxonona-2,4-dienedioate + H(+) [RHEA:23840]
  (2E)-3-(2,3-dihydroxyphenyl)prop-2-enoate + O2 = (2Z,4E,7E)-2-hydroxy-6-oxonona-2,4,7-trienedioate + H(+) [RHEA:25054]
  Cofactors: Fe(2+)
  Evidence for the pathway: by sequence model
Member: 2-hydroxy-6-oxononadienedioate/2-hydroxy-6-oxononatrienedioate hydrolase, gene mhpC (ECSE_0374), UniProt B6HZX5, EC 3.7.1.14
  (2Z,4E)-2-hydroxy-6-oxonona-2,4-dienedioate + H2O = (2Z)-2-hydroxypenta-2,4-dienoate + succinate + H(+) [RHEA:34187]
  (2Z,4E,7E)-2-hydroxy-6-oxonona-2,4,7-trienedioate + H2O = (2Z)-2-hydroxypenta-2,4-dienoate + fumarate + H(+) [RHEA:34191]
  Function: Catalyzes the cleavage of the C5-C6 bond of 2-hydroxy-6-oxononadienedioate and 2-hydroxy-6-oxononatrienedioate, a dienol ring fission product of the bacterial meta-cleavage pathway for degradation of phenylpropionic acid.
  Evidence for the pathway: by sequence model
Member: 4-hydroxy-2-oxovalerate aldolase, gene mhpE (ECSE_0377), UniProt B6HZX8, EC 4.1.3.39
  (S)-4-hydroxy-2-oxopentanoate = acetaldehyde + pyruvate [RHEA:22624]
  Evidence for the pathway: by sequence model
Member: Acetaldehyde dehydrogenase, gene mhpF (ECSE_0376), UniProt B6HZX7, EC 1.2.1.10
  acetaldehyde + NAD(+) + CoA = acetyl-CoA + NADH + H(+) [RHEA:23288]
  Function: Catalyzes the conversion of acetaldehyde to acetyl-CoA, using NAD(+) and coenzyme A. Is the final enzyme in the meta-cleavage pathway for the degradation of aromatic compounds.
  Evidence for the pathway: by sequence model
